One subsystem of iCHOv1, a genome-scale metabolic model of Cricetulus griseus: 9 reactions and 29 genes.

- Cis-2-Methyl-5-isopropylhexa-2,5-dienoyl-CoA + H2O <-> 3-Hydroxy-2,6-dimethyl-5-methylene-heptanoyl-CoA in the mitochondria. Cis-2-Methyl-5-isopropylhexa-2,5-dienoyl-CoA hydro-lyase (m) (EC 4.2.1.17), encoded by (Hadha and Hadhb) or Auh or Echs1.
- H2O + Trans-2-Methyl-5-isopropylhexa-2,5-dienoyl-CoA <-> 3-Hydroxy-2,6-dimethyl-5-methylene-heptanoyl-CoA in the mitochondria. Trans-2-Methyl-5-isopropylhexa-2,5-dienoyl-CoA hydro-lyase (m) (EC 4.2.1.17), encoded by (Hadha and Hadhb) or Auh or Echs1.
- Cis-2-Methyl-5-isopropylhexa-2,5-dienoyl-CoA + H2O <-> 3-Hydroxy-2,6-dimethyl-5-methylene-heptanoyl-CoA in the peroxisome/glyoxysome. Cis-2-Methyl-5-isopropylhexa-2,5-dienoyl-CoA hydro-lyase (x) (EC 4.2.1.17), encoded by Ehhadh or Ech1 or Hsd17b4.
- H2O + Trans-2-Methyl-5-isopropylhexa-2,5-dienoyl-CoA <-> 3-Hydroxy-2,6-dimethyl-5-methylene-heptanoyl-CoA in the peroxisome/glyoxysome. Trans-2-Methyl-5-isopropylhexa-2,5-dienoyl-CoA hydro-lyase (x) (EC 4.2.1.17), encoded by Ehhadh or Ech1 or Hsd17b4.
- H+ + Limnen c + NADPH + O2 -> (-)-trans-carveol + H2O + NADP+ in the cytosol. Cytochrome P450 2C9, encoded by (LOC100754462 or LOC100754177 or LOC100753681) and Por.
- H+ + Limnen c + NADPH + O2 -> H2O + NADP+ + Perillyl alcohol in the cytosol. Cytochrome P450 2C9 (EC 1.14.13.49), encoded by (LOC100754462 or LOC100754177 or LOC100753681) and Por.
- (+)-alpha-Pinene + H+ + NADPH + O2 -> Alpha-Pinene-oxide + H2O + NADP+ in the cytosol. Cytochrome P450 2C9, encoded by (LOC100754462 or LOC100754177 or LOC100753681) and Por.
- H2O + NAD+ + Perillyl aldehyde -> 2 H+ + NADH + Perillic acid in the cytosol. Perillyl aldehyde:NAD+ oxidoreductase (EC 1.2.1.3), encoded by Aldh1a3 or LOC100755596 or LOC100761706 or LOC100768654 or LOC100757658 or LOC100757371 or LOC100768367 or Aldh7a1 or Aldh9a1 or Aldh3b2 or Aldh1a2 or LOC100756470 or Aldh8a1.
- H2O + NAD+ + Perillyl aldehyde -> 2 H+ + NADH + Perillic acid in the mitochondria. Perillyl aldehyde:NAD+ oxidoreductase (m) (EC 1.2.1.3), encoded by Aldh1b1 or Aldh2 or Aldh4a1 or Aldh5a1 or Aldh6a1.

Subsystem: LIMONENE AND PINENE DEGRADATION